Text mining of the figure suggests these Homo sapiens genes: TH, 100187907, CGAS, FAR1, FAS, RP1

Caption: Mpox’s role in antiviral and proviral cell signaling regulation. (A) AP-1 signaling; Mpox activates the AP-1 signaling pathway through MAPK/MEK/ERK signaling (B14R, D3R, O1L) and c-Jun activation (B14R, B3R). Red arrows/boxes indicate proviral pathways/proteins, while green arrows/boxes highlight antiviral pathways/proteins and potential therapeutic targets. (B) NF-kB signaling; Mpox inhibits NF-kB signaling at various stages using proteins like J2L, B14R, B19R, A47R, C6R, and A52R (OPJ181), among others. (C) Apoptosis signaling; Mpox evades host apoptosis by inhibiting both extrinsic (death receptors: B12R, J2L) and intrinsic (mitochondrial: B12R, B19R, C7L) apoptotic pathways. (D) IFN signaling; Mpox counteracts the IFN pathway by inhibiting IFN induction (E9R, F3L), intercepting receptor binding (B16R, J1R), disrupting intracellular signaling (H1L, D8L), and reducing ISG expression (D11L, F3L)
Paper: Exploration of drug repurposing for Mpox outbreaks targeting gene signatures and host-pathogen interactions. Saber Imani, et al. Sci Rep. 2024;14(NA). PMC11603026, F5
Pathway figure: Mpox’s role in antiviral and proviral cell signaling regulation
